Possible Homo sapiens genes, matched automatically to the figure's text: COMMD1, NFKB2, AHR, NFKB1, EZH2, JUN, SLC7A11, STAT1, UBC, TYROBP, IDO1

Caption: Signaling pathways involved in vaccine up-regulation of IDO1 biosynthesis in human DCs were identified by Ingenuity Pathway analysis of proteins detected in vaccinated DCs by mass spectrometer analysis. (Red: up-regulation of the protein, Green: down-regulation of the protein, Grey: protein levels unchanged, White: Undetected). Based on calculations generated from the mass spectrometry data, the IPA program indicates the vaccine up-regulates the aryl hydrocarbon receptor (AhR) signal transduction pathways and down regulates TYROBP to increase IDO biosynthesis. NF-κB1: is the P105 precursor subunit of NF-κB which is cleaved to generate the P50 subunit of the canonical NF-κB transcriptional activator protein, located in the cytoplasm. NF-κB2: is the P100 subunit of non-canonical NF-κB, cleaved to generate the p52 subunit, located in the cytoplasm.
Paper: Induction of Indoleamine 2, 3-Dioxygenase in Human Dendritic Cells by a Cholera Toxin B Subunit—Proinsulin Vaccine. Jacques C. Mbongue, et al. PLoS One. 2015;10(2):e0118562. PMC4340906, Fig 5
Pathway figure: Induction of Indoleamine 2, 3-Dioxygenase in Human Dendritic Cells by a Cholera Toxin B Subunit—Proinsulin Vaccine
